shg
Organism: Drosophila melanogaster
Protein name: DE-cadherin

Receptors in cell-cell communication lists:
- shg (DE-cadherin): listed by FlyPhoneDB, FlyPhoneDB2; other; high rank; annotation